Reaction: 2 D-glucose = Dextrin + 2 H2O
Not balanced or not checked.
Compounds:
- D-glucose (MNXM1364061; chebi:4167), C6H12O6, charge 0, SMILES OC[C@H]1OC(O)[C@H](O)[C@@H](O)[C@@H]1O
- Dextrin (MNXM737241; biggM:dextrin)
- H2O (WATER; mnx:WATER), H2O, charge 0, SMILES [H]O[H]

The same reaction in each source database:
- BiGG: 2 D-Glucose = 2 H2O H2O + Dextrin C12H20O10

Names: Maltodextrin glucosidase dextrin

Source identifiers: BiGG MLTG6
MetaNetX MNXR145628
